Relations of Homo sapiens adenosine 2'-phosphate(2-) in HumanCyc, through Pathway Commons
The pairs below are inferred automatically from reactions and complexes. Any citations are for those, not for the pair itself.

adenosine 2'-phosphate(2-) is produced from 2',3'-cyclic AMP(1-).